Pathway figure: Production of galactosylated complex-type N-glycans in glycoengineered Saccharomyces cerevisiae
Paper: Production of galactosylated complex-type N-glycans in glycoengineered Saccharomyces cerevisiae. Mari A. Piirainen, et al. Appl Microbiol Biotechnol. 2022;106(1):301-315. PMC8720083, F8

Caption: Biosynthetic pathway from trimannosyl core to galactosylated, complex-type N-glycans, and proposed side routes. Reactions unlikely to occur or occurring in only minor amounts are marked with grey arrows. α1-2 ManT, α1-2 mannosyltransferase
